ZDHHC11 (zinc finger, DHHC-type containing 11)
Signalling relations curated in SPIKE. Organism: Homo sapiens.

Upstream: MYC activates (+) ZDHHC11 by transcription regulation. MYC putative target genes [Zeller 2006, PMID 17093053]